Integrated Metabolomics and Transcriptome Analyses Unveil Pathways Involved in Sugar Content and Rind Color of Two Sugarcane Varieties
Integrated Metabolomics and Transcriptome Analyses Unveil Pathways Involved in Sugar Content and Rind Color of Two Sugarcane Varieties. Zhaonian Yuan, et al. Front Plant Sci. 2022;13:921536. PMC9244704, F10

Diagram of starch and sucrose metabolism pathway with their related DEGs and DEMs. SPS, sucrose phosphate synthase; SPS, sucrose phosphatase; SUS, sucrose synthase; INV, invertase; HK, hexokinase; scrK, phosphofructokinase; non-significant DEGs are shown in black. The solid line indicates the metabolic reactions in only one step. The dash line presents more than one step of the metabolic reaction.

Text mining of the figure suggests these Homo sapiens genes: GPI, GNS, TREH, GYG1, GBE1
